dehydro-L-gulonate decarboxylase (Anon-15Ab, CG15865, UniProt Q9TVE6)

Organism: not recorded
EC:  4.1.1.34

Function
Enzyme is theoretical carboxy-lyase in pentose and glucuronate interconversion pathway reactions (in Drosophila melanogaster). 3-Dehydro-L-gulonate carboxy-lyase 3-Dehydro-L-gulonate carboxy-lyase, also known as dehydro-L-gulonate decarboxylase, keto-L-gulonate decarboxylase, 3-keto-L-gulonate decarboxylase, or 3-dehydro-L-gulonate carboxy-lyase, is an enzyme that can catalyse L-xylulose formation. Accepted name: dehydro-L-gulonate decarboxylase Reaction: 3-dehydro-L-gulonate = L-xylulose + CO2 Other name(s): keto-L-gulonate decarboxylase; 3-keto-L-gulonate decarboxylase; 3-dehydro-L-gulonate carboxy-lyase Systematic name: 3-dehydro-L-gulonate carboxy-lyase (L-xylulose-forming) References: Smiley, J.D. and Ashwell, G. Purification and properties of β-L-hydroxy acid dehydrogenase. II. Isolation of β-keto-L-gulonic acid, an intermediate in L-xylulose biosynthesis. J. Biol. Chem. 236 (1961) 357-364.